Verapamil
Daphnia magna, Comparative Toxicogenomics Database, MeSH D014700

Effects on cell and tissue processes:
- Verapamil results in decreased cellular response to xenobiotic stimulus, in Body Regions (PMID 27376922)
- [Verapamil results in decreased cellular response to xenobiotic stimulus] which results in decreased export of calcein AM, in Body Regions (PMID 27376922)
